Transcription factor: Mef2 (Myocyte enhancer factor 2)
Species: Drosophila melanogaster
Database: DroID transcription factor to gene interactions

Targets from REDfly-18-JAN-11 (2):
- fz2 (frizzled 2)
- Tg (Transglutaminase)

Targets from modENCODE-24-JAN-11 (1763):
park, Hr39, SpdS, Cnot4, FBgn0000054, E(spl)m4-BFM, Lip3, SuUR, CG9426, ap, CG5953, Dtg, yps, Ugt316A1, shot, mib1, RyR, Rac2, ATPsynF, Mvl, Asx, CBP, cic, CG11737, Atg5,
sdt, ex, sgg, kay, frac, CG7484, CycE, Aef1, CG10479, Rab39, Mad1, CG33695, lute, Cipc, wdb, CG1146, CG10383, Pdp1, Top3alpha, RpS5a, unc-119, sesB, CG32425, raskol, heph,
pyd, CG15073, wech, CycG, Pax, tsr, eas, CG7655, CG34206, Smox, tna, Alg12, elav, CG31730, PGAP1, nesd, GluProRS, Galphao, kek5, Dbct, sty, Hsp67Bc, Msp300, z, FoxL1,
Rcd-1, Spt-I, CG8441, senju, Rrp42, Acyp2, Rop, CG10494, CG6094, Acsl, cnn, RhoGEF3, fs(1)h, Ptpmeg2, uno, sd, Gug, SK, eya, Wdr62, CG30065, cert, CG12016, CG10576, E(spl)mgamma-HLH,
E(bx), capt, Ide, FBgn0262735, Prp8, CG1640, FBgn0010575, smid, Coq6, HipHop, SMC1, Hsp70Ba, Ptp36E, Rrp40, Invadolysin, Kank, CG13326, Naa30A, CG1440, Nop10, CkIalpha, CG12935, CG9393, CG43759, wake,
gish, SERCA, CG18273, Set2, dap, CG13367, GlyRS, SNF4Agamma, Acbp3, Bin1, dpr16, CG5708, Ctr9, CG9300, CR15345, osp, Kdm3, CG1998, tn, FBgn0019886, peb, CG8004, slp2, Or88a, CG14687,
how, Nhe2, Liprin-beta, Prosbeta1, Tim8, Mrp4, not, CG42788, Adss, tkv, CrebB, Gpdh1, lncRNA:CR34044, Unc-115a, mts, abd-A, tou, Ack, clu, ph-p, Snx21, CG9784, CG1910, ZnT41F, Ibf1,
trr, tty, ubl, Bap60, Ada, Sobp, CG31915, GV1, aurA, CG14545, Cdc37, Vlet, Pcyt1, CG7386, Esyt2, CG42724, Brca2, Doc3, aph-1, lawc, PhKgamma, pum, hb, Hs6st, Ilp6,
CG14478, CG2691, Fatp3, CG1943, GlcAT-P, DIP-epsilon, RpL17, rictor, UGP, CG32313, CG5592, CG4949, CLIP-190, CG17078, opa, CG7668, CG4066, Dpit47, CG43897, CG3008, E(spl)mdelta-HLH, Taf2, Prosap, CG32576, Nin,
CG8149, Top3beta, Hsp70Ab, p38b, CG15445, Kdm2, Cdc14, dom, CAP, CG15111, CG8172, CG4502, Grip, htl, Ptpmeg, Dph1, Ank, fd102C, Plp, CG32645, Akt, PMCA, sob, CG14186, Sh3beta,
Alp12, Axn, l(3)mbt, D19A, RalGPS, eIF3c, e(y)3, flr, Snap24, Txl, Psf2, Gale, Pect, ago, RpL37-1, CG30122, CG3558, Hrb98DE, Pep, CG6051, odd, CG5273, babos, CG9674, CG1648,
CG31224, Nnf1a, Ubqn, CG3548, Mlc1, ush, ss, CG3149, CG4278, retm, Sox14, Polr2E, CG33465, Dpy-30L1, Gp150, ATP8A, spir, CG31626, bocks, Vps36, SPoCk, su(sable), shi, CG33325, GstO1,
FipoQ, PAN3, Ugt317A1, Akap200, CG11178, kra, cana, ldd, atos, Mp20, kmr, CG32147, APP-BP1, tsh, CG15211, CG8312, CG13872, Rab11, l(3)L1231, sna, FBgn0086901, CG3999, pAbp, SMSr, aos,
eIF4A, CG32295, CG6972, Cf2, CG13705, CCAP, Tango5, Lime, CG1806, Spt5, Pomp, Pits, mRpL2, CG32638, CG8034, CG32590, CG14767, mRpL55, CG9289, Jupiter, Acyp, CG6574, CG13982, CCT7, Tl,
Ama, Ptp4E, Panx, amn, CG17778, Rpt3, Ance-5, PPP1R15, sals, Nplp4, CG10710, CG30460, FBgn0000497, ras, Chro, Dpm2, CG33303, CG9485, NetB, emc, CG6299, Cul5, dsx-c73A, CG10466, porin,
CG7627, ens, Dhc64C, eEF2, Brd, toc, AGO2, CG5928, Traf4, Hel25E, galene, CG31021, Dap160, CG10621, GluRIID, ATPsyndelta, CCT5, Mal-A5, CG42238, FBgn0250876, CstF64, CG11248, CG30431, beag, CG11825,
comm2, Ucp4C, Dp1, CG42674, Pde11, unc-5, phr, otk2, Nadk2, emb, E23, HDAC4, tacc, spoon, FBgn0003888, CG15247, CG5177, gbb, Mms19, Svip, CG14400, CG9813, ksh, CG4036, fipi,
sll, rib, TkR86C, LanB2, CG32407, Coq4, Raf, bigmax, loco, shn, eIF4G2, Con, Ald1, Gprk2, gem, MFS10, CG13124, PCB, jim, sqd, AttD, RpL36, trsn, promL, drk,
OtopLa, eIF3h, lilli, eIF4E1, CG9205, rdx, trio, pths, mRpL47, ths, wcy, Nedd4, MED7, CG16972, CG17896, CG9008, Dlic, Alg10, SAK, Psa, CG4496, Dlg5, Teh1, dpn, Paip2,
brwl, mei-P26, Pur-alpha, Hus1-like, Taf4, Zn72D, spidey, Cmtr1, dpp, mRpS16, mid, CG33453, Drat, NetA, croc, CG31522, gcl, RpL3, Hmt4-20, c(3)G, CG9003, CG10646, CG15390, Asator, Ptp10D,
RhoBTB, Camp, hid, tud, pkaap, arr, E(spl)m7-HLH, stau, Mhc, CG6576, MCU, CG8187, Past1, Nt5a, wuho, ci, mav, fry, hyx, Calr, CG34228, CG4456, sta, Mlp60A, CG15814,
Lsp2, mtd, wupA, Mnr, HDAC6, unc, Pli, Regnase-1, PolE1, CG6785, cactin, FBgn0037645, CG16721, tmod, msn, disco, pad, CG44838, CG1737, CG3942, Elp2, elm, Tret1-1, CG31999, CG12948,
CG5828, Eip63F-1, lbe, FBgn0034967, Phyhd1, PpD3, DAT, RapGAP1, ppk17, CG10055, Arpc2, CG11883, CG10098, Amun, CG7800, CG12607, Fam92, sstn, CG3857, mys, bi, SoxN, arm, CG33978, Epac,
path, nej, Chchd2, Ahcy, Nmdmc, Vha100-2, awd, LanA, polo, shtd, CG7352, fy, CG33262, Dpm3, lush, Ip6k, ND-13A, CG18135, Wnt4, CG3638, orion, bru3, dve, toy, CG6424,
UQCR-14, dnt, side-V, brat, mthl15, CG2162, Top1, Drak, rdgA, CG13784, vls, hfp, FBgn0030294, Rab7, koi, FBgn0004364, CG2909, Rgk3, jhamt, CG1265, CG31698, CG44774, CG14757, CG13177, mad2,
CG12128, ebd1, Asciz, E2f1, CG9372, CG14417, Nup205, Ndfip, CG30394, mRF1, Pino, nxf4, VhaAC45, bs, rpr, E(spl)m3-HLH, CG33725, tws, WASp, Cdk5, ATPsynD, FBgn0086899, Galk, whd, Ras64B,
Ae2, Dus3, SecS, Cln7, NAT1, Fic, dj-1beta, Oatp30B, nub, orb, btd, RhoGDI, CG30383, CG8306, LeuRS-m, pes, CG10428, Sesn, SelG, rin, par-6, CG33703, tefu, hrg, Rh5,
CG10948, Pop4, mars, Dsp1, Pp4-19C, robo2, CG4080, HGTX, CG32276, dbo, CG15743, Cdk12, CG7460, CG15629, phtf, bt, CG12402, Rtnl1, RpL6, CG7458, CG9010, Trf4-1, CG4612, Sec8, CG15429,
gprs, barc, mbt, CG33111, CG3808, MED10, Pkn, Xe7, Dora, rtv, tei, klg, CkIIbeta, CG9175, dikar, kdn, Ntl, CG10914, uzip, Cpsf160, Fkbp14, CG14326, CG32767, CG8468, plx,
CG30195, CG32486, ND-49, CycA, CG42245, IntS14, H15, THADA, ImpL2, beat-Ia, Hk, Baldspot, CG17221, emei, Smyd3, stwl, Lis-1, CG13096, E(spl)m8-HLH, CG8176, Prx6b, CG11052, svp, Act87E, Epp,
Tm1, Golgin97, CG13833, Sdc, CG33474, dnr1, Corp, CG9114, Mob2, CG6294, Pyroxd1, nrv1, NKAIN, CG3308, FBgn0037636, Bicra, CG13837, CG11741, lqf, Rab21, tin, CAH3, Dr, CG7560, Su(z)2,
CG9663, Bgb, elB, Inx2, ps, aub, tay, HmgD, tup, Eip75B, soti, SiaT, CG10949, trh, Lac, CG44422, ktub, CG6891, CG18304, mino, CHES-1-like, Glut4EF, Med, Spt7, danr,
Ocrl, sdk, nebu, robo1, Fur1, CG31635, NfI, CDK2AP1, CG3434, Gsc, sqh, mtgo, MED14, CG32982, CG13895, vlc, Kat60, noc, sing, Dscam1, RhoGEF2, Spn43Aa, Mi-2, crol, for,
eg, lap, stumps, Ocho, CG6106, CG10654, lms, nmo, FBgn0026370, CG32176, ari-2, Pdk1, mmy, CG14655, FBXO11, nsl1, Usp47, CG1486, hry, CG13838, CG6983, Nup153, eIF6, tsl, CG34045,
CG4622, pico, ana, mub, Rim2, Vps35, Taf1, FBgn0051728, CG3097, CG34007, cue, sra, C15, lin-28, RpS28a, mspo, CG32813, DIP-beta, CG5455, Gr10b, Rbfox1, CG31211, SF2, retn, Trl,
MFS14, CG33229, CG12091, HnRNP-K, mthl14, CG42542, MED6, CG2246, CG42671, CG14710, Mybbp1A, foi, CG30015, Tango14, hkb, Pfrx, Pgant5, HDAC1, Myo61F, CG32772, HLH54F, CG9992, FoxK, CG3919, FBgn0011571,
sau, CG14448, Piezo, trn, mirr, dtn, pdm2, RhoGAP68F, up, CG9837, BNIP3, Oda, CG13917, Sf3b6, CG8483, l(1)sc, CG33155, CG8173, CG9775, CG3663, upSET, CG6693, nrv2, CG34008, CG15118,
Myo31DF, pod1, CG13086, Him, apt, RhoGAPp190, CG9932, FBgn0265434, CG11122, CG31038, Ppn, dos, CG14207, Serinc, ana3, RecQ5, FBgn0038220, Ir48c, Pex3, CG34021, ttk, Usp2, Vav, CG15160, CG34250,
dati, jp, CG14805, CG8852, CG34012, kuk, SmydA-1, FBgn0036999, CG34054, CG5421, sm, sca, par-1, Ncc69, Abd-B, FBgn0025683, CG7530, CheA56a, Psc, CG4970, CG15877, CG5984, ssp3, akirin, lncRNA:CR9162,
SppL, Nt5b, CG3777, CG32182, Ns3, CG15283, RpS9, bves, sqz, sfl, Eaf, CG3927, TfIIS, Acf, cher, Usp10, CG14883, N, bnb, CG15387, AP-1sigma, CG30080, rt, Cap-G, CG10286,
PDCD-5, crp, Tsp96F, Hexim, Vha36-1, Egfrap, Rpt3R, seq, Pdrg1, CG10555, Rack1, Ir60b, Sar1, Svil, Mmp2, IntS6, r, CG32075, CG1888, CYLD, TpnC47D, fwd, Lk6, ome, Cerk,
ro, CG33307, FBgn0033466, Ttc7, Neurochondrin, dnc, Sardh, EMC1, Slc25A46a, coro, FBgn0010812, tok, CG7824, CG31612, CG15375, Hmgcr, C3G, Rpn9, FBgn0031842, kst, Ubr3, mlt, mRpL16, tx, Mf,
LysB, FBgn0003887, Vps33B, CG4768, Spag1, CG5445, kuz, fdl, Capa, CG32713, Tsp86D, NFAT, Als2, RtGEF, dachs, Adgf-A2, Mkp3, CG3529, srp, FBgn0005630, Bcat, CG13630, csw, sgl, Usp15-31,
dbr, ND-SGDH, mura, Dyro, pyx, MTPAP, Nek2, CD98hc, U3-55K, CG31457, CG12204, Doc1, Hsp68, wde, CG43867, CG10628, Usp30, alc, fog, Lnpk, Chpf, CG3407, dome, Mfe2, DCP2,
slp1, EcR, stx, Ptp99A, rols, Acbp1, Skel, Ctl1, yin, CheB42c, DnaJ-60, ems, mbl, CG9876, SmydA-3, Xrp1, Wdr37, CG13398, ppk29, Gdap2, Kah, Shmt, CG5160, c11.1, Drsl6,
cact, Bub1, CG17754, Gs1, CG10301, l(3)neo38, dmrt11E, Rm62, brk, bap, tara, PNPase, sick, Kpc1, Taf7, Fas3, Mnt, Mvb12, spen, E(spl)m2-BFM, CG8414, eIF3b, run, PyK, Inx3,
aop, cnir, jing, CG6833, CG9416, NK7.1, sprt, beat-IIb, rgr, ICA69, Ogdh, Rel, Tnpo, Nrt, CG9896, Drgx, ltl, CG8642, Men-b, Scsalpha1, vih, CG44085, Irbp18, CG8519, Noa36,
CG31997, Mettl2, CG33557, LanB1, CG9921, CG14817, Pp1-87B, CG6707, PIG-C, ckn, Sec61alpha, CG12896, Dd, dmpd, hop, CG10353, CG8478, CG10747, dpr19, Flo2, chrb, CG10663, CG32795, phtm, swm,
PlexA, RpS4, CG5674, Pgant9, CG13581, Hsp70Bb, Dys, Hex-A, Vrp1, CG6867, caps, Cyp4d1, kirre, sog, CG15717, Cpr78E, CG8032, CG4364, Pka-R2, Trx2, CG6830, Pdp, Cox17, CG42568, pxb,
Eip63E, CG12084, nero, mri, CG33635, CG3223, knrl, Galphai, Naa15-16, Pvf3, Fas2, Fmr1, Ibf2, Awh, eIF2A, Tmem63, CG15152, Tob, CG33506, kek4, viaf, mahe, DnaJ-1, FBgn0028974, VepD,
CG34445, Ptx1, Dp, CG42565, RpL18A, Obp46a, pk, GlcAT-S, mask, Vha16-1, mth, CG8788, gol, nkd, CG10737, okr, CycD, Myc, CG4984, CG32320, lolal, raw, Dh31-R, CG13380, Rubicon,
CG7326, Targ3, jigr1, kn, CG3038, LamC, Act5C, vnd, mRpL53, Ubr1, NANS, lama, SCCRO, fax, corto, FBgn0004009, Nprl3, Nuak, alpha-Man-Ia, FBgn0021818, CG14621, Cdep, CG4766, lmd, 14-3-3zeta,
CheA75a, Scamp, CG3655, MED25, fs(1)M3, Cap-H2, CG7029, melt, CG7369, Kr-h1, CheA46a, CG17002, MICU3, Gclc, LpR2, mod(mdg4), RabX1, prtp, CG3609, Ypel, RanBPM, baz, Hsp70Aa, fwe, Atg17,
Atpalpha, org-1, spi, Fkbp39, nau, flfl, bel, Delta, frj, CG30389, otk, pan, GATAd, Prosalpha4, Snx27, CG8188, wts, pnt, Mapmodulin, CG32369, CG31142, CG13810, TRAM, CG4238, AP-2alpha,
Oatp74D, Socs16D, Meics, hang, ocm, Ubx, CG15358, Hmu, RnpS1, BCL7-like, Papst2, CG10962, Myd88, Lrch, Ldh, Usp5, CG14879, Or71a, Tps1, SkpA, SmydA-8, Alh, spag, CG34033, Cirl,
Tig, CG14324, EMC3, sr, alt, CG2993, Socs36E, bun, CG3036, cg, dac, bif, CG45263, CG13631, CG6465, CG42637, CG10435, CG3726, Pef, Rala, Abcd3, CG34446, REPTOR, Rdh, Ugt49B2,
scny, stck, CG31365, Dyrk2, Ack-like, lic, sotv, CdGAPr, gro, NdufV3, chic, sgll, eIF2Bepsilon, kis, PolE2, Ufl1, Mob4, CG8870, Oatp33Eb, Indy, Smyd4-2, CG10011, fzr, CG3961, Kpc2,
Ltn1, Df31, Su(Tpl), hep, Spn27A, Ehbp1, CG34309, Hsp22, CG7739, CG6766, lncRNA:CR30055, dlp, Dic1, Mes2, by, T48, cwo, Tom, CG8321, miple2, Lmpt, Mccc1, Scr, CCKLR-17D3, Sara,
Eb1, ph-d, Mpcp2, MESR6, msb1l, CG42566, Wnt6, TAF1B, Mhcl, CtsF, CG4174, Calx, SCaMC, CG15771, Tdg, a6, CG12531, Rab2, Antp, Cph, grn, lbk, mib2, Hr4, Sap-r,
Cyfip, fra, Oscillin, nst, CG34310, Fak, CG9706, CG3386, Tsen2, ReepA, Sfxn2, Tm2, CG5068, RasGAP1, vn, jar, cdi, Patronin, ham, CG11791, app, Naus, ssp2, Srpk79D, BtbVII,
Ect3, CG16717, bbg, caly, nolo, Bacc, Dad, CG13992, HmgZ, Ziz, MESR4, Pbp95, Daxx, cbt, Lectin-galC1, Sp1, CG9626, Lam, CG15404, lncRNA:CR42862, scaf6, Rgl, ytr, Stt3A, CG12096,
Diap1, CG10222, Coa7, AGO1, CG18371, CG32264, CG11961, Ppa, SelR, imd, MED31, siz, Act42A, alpha-Spec, l(2)k01209, CG4239, GluRIIB, Gbs-70E, CG31523, Sr-CIV, Atg13, YME1L, bin3, Itgbn, Doa,
CG4733, geminin, Gyc76C, CG15027, Taf13, CG8490, dup, hts, hh, Hsp60A, CG11050, CG33523, dlt, Lim3, FBgn0054050, nudE, Polr2I, Drep2, Spn55B, CG10338, E(spl)mbeta-HLH, Cyp1, osa, CG10731, CG5080,
mRpL1, nemy, Rho1, CG4829, CG15186, Axs, CG14502, pns, CG9399, Tpst, G9a, Mbs, CG34347, La, CG17129, CG1142, fz, CG3294, jet, bero, fray, oc, ewg, Rbp9, Klp10A,
Dek, Btk, CG5001, CG18404, mei-S332, Ssl1, kat80, cv, vimar, Cbs, Miga, Wnt5, Adar, mi, Vsx2, CalpB, mor, puc, kon, MEP-1, Gnptab, CG4945, Dredd, Stat92E, scyl,
FBgn0261613, FBgn0036125, CalpA, Ubi-p5E, GLS, Nlg1, DPCoAC, CG11035, Naa80, CG34219, Prp3, Pak, Lnk, Poxm, Smyd4-3, Gga, trbl, su(Hw), eyg, boi, Cbp53E, Nemp, Ten-m, lin-52, CG10543,
NTPase, Evi5, CG5611, CG14323, AnxB11, sug, Mlc2, pros, Dok, Shab, CG45105, CG9988, CG3587, RhoL, E(spl)m5-HLH, Mtl, Taf3, CG3281, Mlp84B, Vinc, E(spl)malpha-BFM, stg, CG32301, cmet, Src64B,
Eno, MED26, FBgn0259700, sp3, PIG-K, ebi, Use1, E(spl)m6-BFM, CG13319, caup, chn, Sgsh, l(3)04053, bwa, CG30466, CG16952, CG32280, Kr, Hsp70Bc, CG8839, Larp4B, drm, Rtel1, Fim, phu,
FER, Arp2, Hacd2, CG31957, asrij, Pgd, Sap47, Ctu2, UbcE2H, Lgr4, ctp, wap, RpS24, CG31800, smp-30, skd, MED27, comm, fliI, wb, Aps, CG5886, CycB, ben, Hsp70Bbb,
Hr78, FBgn0013984, Vps45, Ndg, CG13010, Mnn1, dlg1, Cpr92F, pnut, RpL8, sns, Hsc70-4, Optix, CG6356, spdi, SKIP, CG13085, CG2991, Spase22-23, Mgat2, FBgn0035416, CG3156, fbp, Krn, smo,
CG8036, CG18536, Wbp2, hng3, CG12054, CG13280, ko, CAHbeta, CG34299, Syx1A, Git, GluRIIC, CheB38c

Targets from modENCODE-24-JAN-11,REDfly-18-JAN-11 (4):
sls Act57B Mef2 meso18E
